Inhibition, Liver regeneration
Key event 2348, AOP-Wiki

Level of organisation: Organ
Upstream events: Decrease, Cell proliferation
Downstream events: Non-alcoholic fatty liver disease

Part of:
- DBDPE-induced DNA damage increase in liver leading to Non-alcoholic fatty liver disease via liver steatosis and inhibition of regeneration (AOP 591, as key event)